Eicosanoid biosynthesis and EP receptor signaling pathway
Prostaglandin E2 EP Receptors as Therapeutic Targets in Breast Cancer. Jocelyn Reader, et al. Cancer Metastasis Rev. ;30(0):449-463. PMC3640271, Fig 1

Eicosanoid biosynthesis and EP receptor signaling pathway. A) Phospholipids from the plasma membrane are mobilized and coverted to arachidonic acid (AA) by phospholipase A2 (PLA2). COX enzymes convert AA to prostaglandin H2 (PGH2) precursor molecule which is then converted to prostaglandin E2 (PGE2) by the synthase molecule PGES. Once produced PGE2 can exert its effects in one of two ways. 1) PGE2 can be exported into the extracellular microenvironment by multidrug resistance-associated protein four (MRP4) where PGE2 can bind to its cognate receptors, the E-series of prostaglandin receptors (EP) on the plasma membrane of a tumor cell, stromal cell or immune effector cell such as a T or Natural Killer (NK) cell. 2) After being synthesized by PGES, PGE2 can directly act on EP receptors located on the nuclear membrane. After binding its receptor, PGE2 can be transported back into the cytoplasm through a passive mechanism or actively through a prostaglandin transporter (PGT). PGE2 is inactivated by 15-hydroxyprostaglandin dehydrogenase (15-PGDH) and converted to 15-keto-PGE2. B) EP receptors are G-protein coupled receptors of which four subtypes exist: EP1, EP2, EP3 and EP4. Each receptor is coupled to a different intracellular signaling pathway. The EP2 and EP4 receptors are linked to stimulation of cyclic AMP (cAMP) and protein kinase A (PKA) signaling through sequential activation of Gαs and adenylate cyclase (AC). EP4 can also activate phosphoinositide-3-kinase (PI3K) through Gαi. The EP1 receptor leads to elevation of intracellular calcium through Gαq. EP3 exists in multiple isoforms which are generated through alternative splicing and differing at their carboxy terminal tail. These isoforms are capable of eliciting different intracellular responses through multiple signal transduction pathways. The majority of the isoforms act to inhibit cAMP generation via Gαi. Ligand binding can also lead to an increase in IP3/ intracellular calcium. Another isoform can act to stimulate adenylyl cyclase leading to an increase in cAMP. On immune effector cells, PGE2 acting through the EP receptors can modulate the function of various immune effector cells. PGE2 acting through its cognate receptor can inhibit NK cell activity and cytotoxic T cell proliferation leading to a decrease in target cell lysis. C) There is now growing evidence to support perinuclear and/or nuclear localization of functional EP receptors. To date EP1, EP2, EP3α, and EP4 have been shown to be colocalized at the nuclear membranes of a variety of cell types and tissues. Nuclear EP receptors could exert different effects from their plasma membrane counterparts; however, the signaling pathways for nuclear receptors have yet to be determined.
